A lipid-related gene of Arabidopsis thaliana (LIPID MAPS Proteome Database).

GO function: transferase activity, transferring glycosyl groups (IEA)
Domains: C2 domain; PRibTrfase_C

Together, these records describe MCTP2, C2 calcium/lipid-binding plant phosphoribosyltransferase family protein (Arabidopsis thaliana).